Pathway figure: Pediatric Rhabdomyosarcoma: Epidemiology and Genetic Susceptibility
Paper: Pediatric Rhabdomyosarcoma: Epidemiology and Genetic Susceptibility. Bailey A. Martin-Giacalone, et al. J Clin Med. 2021 May;10(9):2028. PMC8125975, F3
Automatic matches of the figure's words to Homo sapiens gene names (unchecked): NF1, HRAS, BRAF, KRAS, RAF1, SOS1, GRB2, PTPN11, SHOC2
Automatic matches of the figure's words to Mus musculus gene names (unchecked): Nf1, Hras, Braf, Kras, Nras, Raf1, Sos1, Grb2, Ptpn11, Shoc2

Caption: The Ras signaling pathway and proteins encoded by genes that are implicated in each of the cancer predisposition RASopathies: Costello syndrome, neurofibromatosis type I, and Noonan syndrome.
